iECBD_1354: Cysteine Metabolism
Organism: Escherichia coli 'BL21-Gold(DE3)pLysS AG'
14 reactions and 25 genes.

1. Alanyl aminopeptidase (cys-gly), EC 3.4.11.2, 3.4.13.18, 3.4.11.23, 3.4.11.1, 3.4.13.-
   Cys Gly + H2O -> L-Cysteine + Glycine  (cytosol)
   Genes: ECBD_3384 or ECBD_2663 or ECBD_3776 or ECBD_1161

2. Cysteine Desulfhydrase, EC 4.4.1.28, 4.4.1.8, 4.4.1.1
   L-Cysteine + H2O -> Hydrogen sulfide + Ammonium + Pyruvate  (cytosol)
   Genes: ECBD_4324 or ECBD_0732

3. Cysteine synthase, EC 2.5.1.47, 2.5.1.65
   O-Acetyl-L-serine + Hydrogen sulfide -> Acetate + L-Cysteine + H+  (cytosol)
   Genes: ECBD_1267 or ECBD_1260

4. D-cysteine desulfhydrase, EC 4.4.1.15
   D-Cysteine + H2O -> Hydrogen sulfide + Ammonium + Pyruvate  (cytosol)
   Genes: ECBD_1723

5. L-cysteine sulfinic acid desulfurase, EC 4.1.1.12, 4.4.1.1
   3-Sulfino-L-alanine + 2 H+ -> L-Alanine + Sulfur dioxide  (cytosol)
   Genes: ECBD_0912

6. 3-mercaptopyruvate sulfurtransferase, EC 2.8.1.2
   Hydrogen cyanide + Mercaptopyruvate -> H+ + Pyruvate + Thiocyanate  (cytosol)
   Genes: ECBD_1165

7. Sulfate adenyltransferase, EC 2.7.7.4
   ATP + GTP + H2O + Sulfate -> Adenosine 5'-phosphosulfate + GDP + Phosphate + Diphosphate  (cytosol)
   Genes: ECBD_0973 and ECBD_0972

8. Adenylyl-sulfate kinase, EC 2.7.1.25
   Adenosine 5'-phosphosulfate + ATP -> ADP + H+ + 3'-Phosphoadenylyl sulfate  (cytosol)
   Genes: ECBD_0974

9. Phosphoadenylyl-sulfate reductase (thioredoxin), EC 1.8.4.8
   3'-Phosphoadenylyl sulfate + Reduced thioredoxin -> 2 H+ + Adenosine 3',5'-bisphosphate + Sulfite + Oxidized thioredoxin  (cytosol)
   Genes: (ECBD_0967 and ECBD_1098) or (ECBD_0967 and ECBD_4259)

10. 3',5'-bisphosphate nucleotidase, EC 3.1.3.7, 3.1.3.97
   H2O + Adenosine 3',5'-bisphosphate -> AMP + Phosphate  (cytosol)
   Genes: ECBD_3815

11. Sulfite reductase (NADPH2), EC 1.8.1.2
   5 H+ + 3 NADPH + Sulfite -> 3 H2O + Hydrogen sulfide + 3 NADP+  (cytosol)
   Genes: ECBD_0966 and ECBD_0965

12. Phosphoadenylyl-sulfate reductase (glutaredoxin), EC 1.8.4.8
   Glutaredoxin (reduced) + 3'-Phosphoadenylyl sulfate -> Glutaredoxin (oxidized) + 2 H+ + Adenosine 3',5'-bisphosphate + Sulfite  (cytosol)
   Genes: (ECBD_0967 and ECBD_2745) or (ECBD_0967 and ECBD_2536) or (ECBD_0967 and ECBD_1989) or (ECBD_0967 and ECBD_0115)

13. Serine O-acetyltransferase, EC 2.3.1.30
   Acetyl-CoA + L-Serine <-> O-Acetyl-L-serine + CoA  (cytosol)
   Genes: ECBD_0118

14. S-sulfo-L-cysteine sulfite lyase
   2 Reduced glutathione + S-Sulfo-L-cysteine -> L-Cysteine + Oxidized glutathione + H+ + Sulfite  (cytosol)